Organism: Homo sapiens
Source: CORUM
Cell line: human osteosarcoma 143B cells; human skin fibroblasts
Purification: blue native page
Reference: PMID 26477565

Subunits (7):
- APOO (apolipoprotein O): MICOS complex subunit MIC26
- APOOL (apolipoprotein O like): MICOS complex subunit MIC27
- CHCHD3 (coiled-coil-helix-coiled-coil-helix domain containing 3): MICOS complex subunit MIC19
- CHCHD6 (coiled-coil-helix-coiled-coil-helix domain containing 6): MICOS complex subunit MIC25
- IMMT (inner membrane mitochondrial protein): MICOS complex subunit MIC60
- MICOS10 (mitochondrial contact site and cristae organizing system subunit 10): MICOS complex subunit MIC10
- MICOS13 (mitochondrial contact site and cristae organizing system subunit 13): MICOS complex subunit MIC13

Complex: MICOS complex, mitochondrial
Mitochondrial inner membrane folds into cristae, which significantly increase its surface and are important for mitochondrial function. The stability of cristae depends on the mitochondrial contact site (MICOS) complex. In human mitochondria, the inner membrane MICOS complex interacts with the outer membrane sorting and assembly machinery (SAM) complex, to form the mitochondrial intermembrane space bridging complex (MIB) (PMID: 25781180).
Synonyms: MIB subcomplex, mitochondrial; Mitochondrial contact site and cristae junction organizing system
Functions: cristae formation; MICOS complex
Disease: Several mitochondrial disorders in humans are often accompanied by alterations of mitochondrial ultrastructure including MERRF syndrome (Myoclonic epilepsy with ragged red fibers), BTHS (Barth syndrome), fatal neonatal lactic acidosis, mtDNA defects and hypertrophic cardiomyopathy and loss of CJs with the formation of concentric stacks of cristae membrane are some of the hallmarks observed in mitochondria from such patients.
